MNXR151717: L-methionine (R)-S-oxide reductase

Reaction: L-methionine (R)-S-oxide (MNXM2245) + a reduced thioredoxin (MNXM741335) = an oxidized thioredoxin (MNXM729078) + L-methionine (MNXM738804) + H2O (WATER)
Mass and charge balanced.
EC numbers: 1.8.4.14 (L-methionine (R)-S-oxide reductase)

The same reaction in each source database:
- MetaCyc 1.8.4.14-RXN: L-methionine + an oxidized thioredoxin + H2O <= L-methionine-(R)-S-oxide + a reduced thioredoxin
